MNXR159511: reaction in the MetaNetX namespace

Reaction: 2-methylbutanoyl-CoA + phosphate = 2-methylbutanoyl-phosphate + CoA
Not balanced or not checked.
Compounds:
- 2-methylbutanoyl-CoA (MNXM1093322; biggM:m2bcoa)
- phosphate (MNXM9; chebi:43474), HO4P, charge -2, SMILES [H]OP(=O)([O-])[O-]
- 2-methylbutanoyl-phosphate (MNXM1093324; biggM:m2butp)
- CoA (MNXM727276; chebi:57287), C21H32N7O16P3S, charge -4, SMILES CC(C)(COP(=O)([O-])OP(=O)([O-])OC[C@H]1O[C@@H](N2C=NC3=C2N=CN=C3N)[C@H](O)[C@@H]1OP(=O)([O-])[O-])[C@@H](O)C(=O)NCCC(=O)NCCS

The same reaction in each source database:
- BiGG M2BCT: Coenzyme A + 3 H+ + 2-methylbutanoyl-phosphate = Phosphate + 2-methylbutanoyl-CoA
